SynGO synapse annotation of Vamp3
Organism: Rattus norvegicus
Type: Gene Ontology causal activity model
Rationale: enriched in high purified synaptic vesicle fraction, enriched during final purification 1/9/2017 Pim - Based on the known transmembrane topology of the protein, the "integral component of ... membrane" term was chosen.. Experimental description: p844
Gene products: Vamp3

Annotated activities:
1. activity of Vamp3 [PMID 17110340]
   occurs in: synaptic vesicle membrane (part of brain) [PMID 17110340]